Curated chemical-gene interactions, Comparative Toxicogenomics Database
Organism: Carassius gibelio

Interactions in context:
- the compound inhibits the reaction [Cadmium results in decreased activity of CAT protein] (PMID 17194924)
- the compound inhibits the reaction [Cadmium results in decreased activity of PXD protein] (PMID 17194924)
- the compound inhibits the reaction [Cadmium results in decreased activity of SOD1 protein] (PMID 17194924)

Compound: Cesium (MeSH D002586)
